daphnetin modification

Organisms with evidence: Secale cereale, Populus deltoides, Fragaria
Source: MetaCyc

Identifier: PWY-7055
Pathway class: Coumarins Biosynthesis
Linked pathways: daphnetin -> daphnin interconversion
Expected taxonomic range: Spermatophyta
Expected taxonomic range: Spermatophyta

Steps:
1. daphnetin + D-glucopyranose => daphnetin-8-glucoside + H2O (EC 2.4.1.-; RXN-13454)
   enzyme: daphnetin 8-O-β-glucosyltransferase, gene not recorded; activated by D-glucono-1,5-lactone, Hg2+; inhibited by Cu2+
2. UDP-α-D-glucose + daphnetin => UDP + 4-O- β -D-glucosyl-daphnetin + H+ (EC 2.4.1.126; RXN-13450)
   enzyme: daphnetin 4-O-β-glucosyltransferase, gene not recorded (protein hydroxycinnamate-4-O-β-glucosyltransferase)
3. S-adenosyl-L-methionine + daphnetin => S-adenosyl-L-homocysteine + 7-hydroxy-8-methoxycoumarin + H+ (EC 2.1.1.-; RXN-13448)
   enzyme: daphnetin 8-O-methyltransferase, gene not recorded
   enzyme: daphnetin-8-O-methyltransferase, gene not recorded (protein esculetin-O-methyltransferase)
   enzyme: daphnetin-8-O-methyltransferase [Secale cereale], encoded by ScOMT1
   enzyme: daphnetin-8-O-methyltransferase [Populus deltoides], encoded by POMT-9
4. UDP-α-D-glucose + daphnetin => UDP + 3-O-β-D-glucosyl-daphnetin + H+ (EC 2.4.1.91; RXN-13452)
   enzyme: daphnetin 3-O-glucosyltransferase [Fragaria], encoded by FaGT6 (Q2V6K0)

Genes (3): ScOMT1, POMT-9, FaGT6
